A KEGG ortholog group

## Functional classification
KEGG Orthology (KO) > Brite Hierarchies > Protein families: metabolism > Peptidases and inhibitors
KEGG Orthology (KO) > Brite Hierarchies > Protein families: genetic information processing > Ubiquitin system
Enzymes > 3. Hydrolases > 3.4  Acting on peptide bonds (peptidases) > 3.4.19  Omega peptidases > 3.4.19.12  ubiquitinyl hydrolase 1
Peptidases and inhibitors > Cysteine peptidases > Family C86
Ubiquitin system > Deubiquitinating enzyme (DUB) > Ubiquitin-specific proteases (UBPs) > MJD

Name of this ortholog: josephin
KEGG ortholog K15235
Symbol: JOSD
EC: 3.4.19.12

## Genes in model organisms
Homo sapiens (human): JOSD2, JOSD1
Mus musculus (house mouse): Josd2, Josd1
Drosophila melanogaster (fruit fly): Josd
Caenorhabditis elegans (nematode): josd-1
Arabidopsis thaliana (thale cress): JOSL
Rattus norvegicus (rat): Josd2, Josd1
Danio rerio (zebrafish): josd2, josd1
Oryza sativa japonica (Japanese rice): 4332346

## Cross-references
GO: 0004843

## References
Weeks SD et al. Crystal structure of a Josephin-ubiquitin complex: evolutionary restraints on ataxin-3 deubiquitinating activity. J Biol Chem 286:4555-65 (2011) doi:10.1074/jbc.M110.177360
